EC 4.2.3.174: (2E,6E)-hedycaryol synthase

Class: Lyases (EC 4.-.-.-) > Carbon-oxygen lyases (EC 4.2.-.-) > Acting on phosphates (EC 4.2.3.-)
Reaction catalysed:
- (2E,6E)-farnesyl diphosphate + H2O = (2E,6E)-hedycaryol + diphosphate
Rhea reactions: (2E,6E)-farnesyl diphosphate + H2O = (2E,6E)-hedycaryol + diphosphate (RHEA:54056)
Comments:
- Isolated from the plant Camellia brevistyla.
- See also EC 4.2.3.187.
Cofactors recorded on its proteins: Mg(2+) (2), Mn(2+) (1)
Pathways recorded on its proteins:
- Secondary metabolite biosynthesis; terpenoid biosynthesis (2)

Swiss-Prot proteins (2 in 2 organisms):
- Camellia brevistyla: TPS1 (A0A140KFG9)
- Cannabis sativa (Hemp) (Marijuana): TPS20CT (A0A4Y5QVX6)
